eso1
Schizosaccharomyces pombe, Gene Ontology annotations (PomBase)

Regulator gene: SPBC16A3.11, mitotic cohesin N-acetyltransferase/DNA polymerase eta Eso1 fusion protein

Targets (1):
- psm3 (SPAC10F6.09c), cohesin subunit Psm3: target of protein-lysine-acetyltransferase activity, mutant phenotype, during or as part of mitotic G2 phase, mitotic sister chromatid cohesion, PMID 21300781; target of protein-lysine-acetyltransferase activity, mutant phenotype, during or as part of mitotic S phase, mitotic sister chromatid cohesion, PMID 21300781; target of protein-lysine-acetyltransferase activity, mutant phenotype, during or as part of mitotic S phase, meiotic sister chromatid cohesion, PMID 21979813
